Organism: Homo sapiens
Source: TCDB, family

Members (6):
1. BRINP1, BRINP2, C6, C8A, MPEG1, PRF1

Category: Membrane Attack Complex/Perforin (MACPF)